D-proline reductase (dithiol) PrdA
KEGG ortholog K10793
Symbol: prdA
EC: 1.21.4.1

[Reactions catalysed]
  5-Aminopentanoate <=> D-Proline (R02825)

[Pathways]
  Arginine and proline metabolism (map00330)
  D-Amino acid metabolism (map00470)
  Metabolic pathways (map01100)

[Functional classification]
  Enzymes > 1. Oxidoreductases > 1.21  Catalysing the reaction X-H + Y-H = X-Y > 1.21.4  With a disulfide as acceptor > 1.21.4.1  D-proline reductase

[Cross-references]
  GO: 0050002

[References]
  Kabisch UC et al. Identification of D-proline reductase from Clostridium sticklandii as a selenoenzyme and indications for a catalytically active pyruvoyl group derived from a cysteine residue by cleavage of a proprotein. J Biol Chem 274:8445-54 (1999) doi:10.1074/jbc.274.13.8445
